Relations of Homo sapiens PRG3 in Comparative Toxicogenomics Database, through Pathway Commons

PRG3 is affected by Arsenic Trioxide [PMID 15761015]; FREE Fe [PMID 20368581]; Iron [PMID 20368581]; all-trans-retinoic acid [PMID 33167477]; benzo[a]pyrene [PMID 27901495, 30157460]; benzo[e]pyrene [PMID 30157460]; clothianidin [PMID 31626844]; gold molecular entity [PMID 34973136]; methapyrilene [PMID 30157460].